Complex: Mitotic checkpoint complex, MAD1-MAD2-BUB1-BUB3 subcomplex
Organism: Saccharomyces cerevisiae S288C
Complex Portal accession: CPX-3212
Also called: Mad2p-Mad1p-Bub1p-Bub3p
Assembly: Heterotetramer

This complex forms during mitosis, as a result of the activation of the spindle checkpoint. BUB3 and BUB1 are associated through the cell cycle, however, the addition of MAD1 is cell cycle dependent. The formation of a stable complex requires the functions of MAD2, BUB3, and MPS1. In addition, a highly conserved Arg-Leu-Lys motif at 653-655 of MAD1 is required for the formation of a complete complex.

Gene Ontology: kinetochore (GO:0000776); mitotic spindle assembly checkpoint (GO:0007094)

Components:
1. BUB3 (Spindle assembly checkpoint protein BUB3, UniProt P26449), 1 copy
2. MAD1 (Spindle assembly checkpoint component MAD1, UniProt P40957), 1 copy
3. MAD2 (Mitotic spindle checkpoint component MAD2, UniProt P40958), 1 copy
4. BUB1 (Spindle assembly checkpoint serine/threonine-protein kinase BUB1, UniProt P41695), 1 copy

Evidence: biological system reconstruction evidence based on inference from background scientific knowledge used in manual assertion (ECO:0005547)
References: PMID 10837255, PMID 24402315, PMID 23174302